Pathway: lipoprotein biosynthesis (diacylglyceryl transfer)
Organism: Acinetobacter baumannii (strain ATCC 17978 / DSM 105126 / CIP 53.77 / LMG 1025 / NCDC KC755 / 5377)

Class: Protein modification

Member: Phosphatidylglycerol--prolipoprotein diacylglyceryl transferase, gene lgt (A1S_0460), UniProt A3M1X1, EC 2.5.1.145
  L-cysteinyl-[prolipoprotein] + a 1,2-diacyl-sn-glycero-3-phospho-(1'-sn-glycerol) = an S-1,2-diacyl-sn-glyceryl-L-cysteinyl-[prolipoprotein] + sn-glycerol 1-phosphate + H(+) [RHEA:56712]
  Location: Cell inner membrane; Multi-pass membrane protein
  Function: Catalyzes the transfer of the diacylglyceryl group from phosphatidylglycerol to the sulfhydryl group of the N-terminal cysteine of a prolipoprotein, the first step in the formation of mature lipoproteins.
  Evidence for the pathway: by sequence model
